# Artemether Metabolism Pathway (SMP0000651, PW000627)

Organism: Homo sapiens
Category: Metabolite Pathway / Drug Metabolism

## Description
Artemether is a semisynthetic derivative of artemisinin, a phytoconstituent that acts as a short-acting antimalarial agent and is used to treat uncomplicated Plasmodium falciparum malaria. Artemisinin derivatives kill parasites more rapidly than conventional antimalarial drugs, and are active against both the sexual and asexual stages of the parasite cycle. However due to their short half-life (and to prevent resistance development) artemisinin compounds are often combined with long-acting antimalarial drugs. Artemeter is administered orally and as an oil-based intramuscular injection. The antimalarial activity of artemether and other artemisinin derivatives is a result of the peroxide bridge found in the active metabolite dihydroartemisinin. Dihydroartemisinin is formed from the rapid demethylation of artmether via CYP3A4 and CYP3A5. It then undergoes glucuronidation catalyzed by the UDP-glucuronosyltransferases UGT1A9 and UGT2B7 into inactive metabolites that are eliminated in the bile.

## Reactions
1. NADH + Oxygen + Artemether => Water + Formaldehyde + NAD + Dihydroartemisinin (DHA); catalysed by Cytochrome P450 3A5 (CYP3A5), Cytochrome P450 3A4 (CYP3A4); in Endoplasmic Reticulum Membrane
2. Uridine diphosphate glucuronic acid + Dihydroartemisinin (DHA) => Dihydroartemisinin glucuronide + Uridine 5'-diphosphate; catalysed by UDP-glucuronosyltransferase 1-9 (UGT1A9), UDP-glucuronosyltransferase 2B7 (UGT2B7); EC 2.4.1.17; in Endoplasmic Reticulum Membrane

## Proteins
Cytochrome P450 3A4 (CYP3A4, P08684); Cytochrome P450 3A5 (CYP3A5, P20815); UDP-glucuronosyltransferase 1-9 (UGT1A9, O60656); UDP-glucuronosyltransferase 2B7 (UGT2B7, P16662)

## Metabolites
Artemether; Dihydroartemisinin (DHA); Dihydroartemisinin glucuronide; Formaldehyde; NAD; NADH; Oxygen; Uridine 5'-diphosphate; Uridine diphosphate glucuronic acid; Water

## References
PMID 11069212, PMID 18193915, PMID 1910331, PMID 11434514, PMID 15815621, PMID 2159463, PMID 14702039, PMID 11181494, PMID 3460094, PMID 3267210, PMID 8569713